Rarg
Organism: Mus musculus
Protein name: Retinoic acid receptor gamma

Ligands in cell-cell communication lists:
- Il24 (Interleukin-24): listed by NicheNet v1; predicted
- Retinal: listed by MEBOCOST; metabolite nuclear receptor
- Tff1 (Trefoil factor 1): listed by NicheNet v1; predicted
- Vitamin A: listed by MEBOCOST; metabolite nuclear receptor
- beta-Carotene: listed by MEBOCOST; metabolite nuclear receptor